Compound: alpha-Hydroxy-NDMA
KEGG compound C20301
Also called: N-Nitrosohydroxymethylmethylamine

Properties:
- Formula: C2H6N2O2
- Exact mass: 90.0429
- Mol weight: 90.08

Pathways:
- Chemical carcinogenesis - DNA adducts (map05204)

Networks:
- DNA adduct formation (cancer) (nt06250)

Cross-references:
- PubChem: 163312039
